Tricarboxylic acid cycle 1 (Mouse)
Organism: Mus musculus
Type: Gene Ontology causal activity model

Activities in causal order:
1. enzyme activator activity, enabled by Idh3g [sequence orthology: PMID 28139779]
   part of: tricarboxylic acid cycle [PMID 28139779]
   small-molecule activator (+): ADP(3-) [PMID 28139779]; citrate(3-) [PMID 28139779]
   directly positively regulates (+) step 4 (Idh3a isocitrate dehydrogenase (NAD+) activity)
2. protein-macromolecule adaptor activity, enabled by Idh3b [sequence orthology: PMID 28139779]
   input: Idh3a; Idh3g
   part of: tricarboxylic acid cycle [PMID 28139779]
   is constitutively upstream of step 4 (Idh3a isocitrate dehydrogenase (NAD+) activity) [mutant phenotype: PMID 35985423]
3. protein lysine deacetylase activity, enabled by Sirt3 [direct assay: PMID 21858060]
   input: Sdha
   directly positively regulates (+) step 10 (respiratory chain complex II (succinate dehydrogenase) succinate dehydrogenase (quinone) activity) [mutant phenotype: PMID 21858060]
4. isocitrate dehydrogenase (NAD+) activity, enabled by Idh3a [mutant phenotype: PMID 30478029]
   D-threo-isocitrate(3-) => 2-oxoglutarate(2-)
   occurs in: mitochondrial matrix [PMID 27821630]
   part of: tricarboxylic acid cycle [PMID 35985423]
5. oxoglutarate dehydrogenase (succinyl-transferring) activity, enabled by Ogdh [sequence orthology: PMID 35272141]
   input: 2-oxoglutarate(2-)
   occurs in: mitochondrial matrix [PMID 15356189]
   part of: 2-oxoglutarate decarboxylation to succinyl-CoA (part of tricarboxylic acid cycle) [PMID 22169199]
   provides input for step 6 (Dlst dihydrolipoyllysine-residue succinyltransferase activity)
6. dihydrolipoyllysine-residue succinyltransferase activity, enabled by Dlst [sequence orthology: PMID 30929736]
   output: succinyl-CoA(5-)
   part of: 2-oxoglutarate decarboxylation to succinyl-CoA (part of tricarboxylic acid cycle) [PMID 19660549]
   provides input for step 7 (Dld dihydrolipoyl dehydrogenase (NADH) activity)
7. dihydrolipoyl dehydrogenase (NADH) activity, enabled by Dld [mutant phenotype: PMID 15356189]
   part of: tricarboxylic acid cycle [PMID 15356189]
8. succinate-CoA ligase (GDP-forming) activity, enabled by succinate-CoA ligase complex (GDP-forming) (made of Suclg1, Suclg2) [sequence orthology: PMID 27484306]
   succinyl-CoA(5-) => succinate(2-)
   occurs in: mitochondrial matrix [PMID 27496549]
   part of: tricarboxylic acid cycle [PMID 27484306]
9. succinate-CoA ligase (ADP-forming) activity, enabled by succinate-CoA ligase complex (ADP-forming) (made of Sucla2, Suclg1) [mutant phenotype: PMID 24271779, PMID 27496549]
   succinyl-CoA(5-) => succinate(2-)
   occurs in: mitochondrial matrix [PMID 24271779]
   part of: tricarboxylic acid cycle [PMID 24271779]
10. succinate dehydrogenase (quinone) activity, enabled by respiratory chain complex II (succinate dehydrogenase) (made of Sdha, Sdhb, Sdhc, Sdhd) [mutant phenotype: PMID 15572694, PMID 31469588]
   succinate(2-) + succinate(2-) => fumarate(2-)
   occurs in: mitochondrial matrix [PMID 16120479]
   part of: tricarboxylic acid cycle [PMID 31469588]
11. fumarate hydratase activity, enabled by Fh1 [mutant phenotype: PMID 20660115]
   fumarate(2-) => (S)-malate(2-)
   occurs in: mitochondrial matrix [PMID 31648943]
   part of: tricarboxylic acid cycle [PMID 22405071]
12. L-malate dehydrogenase (NAD+) activity, enabled by Mdh2 [direct assay: PMID 24134846]
   (S)-malate(2-) => oxaloacetate(2-)
   occurs in: mitochondrial matrix [PMID 31648943]
   part of: tricarboxylic acid cycle [PMID 35063410]
13. citrate synthase activity, enabled by Cs [direct assay, genetic interaction: PMID 31857692, PMID 32212192]
   oxaloacetate(2-) => citrate(3-)
   occurs in: mitochondrial matrix [PMID 31857692]
   part of: tricarboxylic acid cycle
14. aconitate hydratase activity, enabled by Aco2 [direct assay: PMID 15317809, PMID 32212192]
   citrate(3-) => D-threo-isocitrate(3-)
   occurs in: mitochondrial matrix [PMID 32212192]
   part of: tricarboxylic acid cycle [PMID 32212192]
Other statements:
- isocitrate dehydrogenase complex (NAD+) (made of Idh3a, Idh3b, Idh3g) [mutant phenotype, sequence orthology: PMID 28139779, PMID 35985423]
- oxoglutarate dehydrogenase complex (made of Dld, Dlst, Ogdh) [direct assay: PMID 32160276]

Gene products: Aco2, Cs, Dld, Dlst, Fh1, Idh3a, Idh3b, Idh3g, Mdh2, Ogdh, Sdha, Sdhb, Sdhc, Sdhd, Sirt3, Sucla2, Suclg1, Suclg2